Pyrimidines
Mus musculus, Comparative Toxicogenomics Database, MeSH D011743

Interactions in context:
- MSH2 protein results in increased susceptibility to Pyrimidines (PMID 15611052)

Effects on cell and tissue processes:
- [belinostat results in increased DNA modification] which results in increased oxidation of Pyrimidines, in Bone Marrow (PMID 29733868)
- [Ethylnitrosourea results in increased DNA modification] which results in increased oxidation of Pyrimidines, in Bone Marrow (PMID 29733868)
